Ferroptosis, NRF2/antioxidant response element (ARE)–GPX4 pathway
The Potential Value of Targeting Ferroptosis in Early Brain Injury After Acute CNS Disease. Junhui Chen, et al. Front Mol Neurosci. 2020;13:110. PMC7314952, F3

Mechanism of ferroptosis, NRF2/antioxidant response element (ARE)–GPX4 pathway.

Candidate Homo sapiens genes, from OCR of the figure and alias matching: KEAP1, GPX4, SLC7A11
